Molecular mechanisms and biomarkers in type 2 diabetes
Molecular mechanisms of vascular dysfunction and cardiovascular biomarkers in type 2 diabetes. Francesco Paneni, et al. Cardiovasc Diagn Ther. 2014 Aug;4(4):324-332. PMC4147093, F1

Molecular mechanisms and biomarkers in type 2 diabetes. In diabetic subjects, hyperglycemia, and in particular glucose swings, favour epigenetic changes and detrimental biochemical pathways leading to ROS generation and vascular dysfunction. On the other hand, environmental factors induce epigenetic modifications of oxidant/inflammatory genes precipitating maladaptive insulin signalling pathway. Understanding these processes might be instrumental for the development of early biomarkers of cardiovascular disease in subjects with T2DM. Potential biomarkers are shown within red circles. PKC, protein kinase C; ROS, reactive oxygen species; AGEs, advanced glycation end products; ILs, interleukins; miR, microRNA; MCCs, myeloid calcifying cells.

Candidate Homo sapiens genes, from OCR of the figure and alias matching: PRRT2, PRKCA, PRKCB, PRKCD, PRKCE, PRKCG, PRKCH, PRKCI, PRKCQ, PRKCZ, PRKD3, NFKB1, DECR1, IL18, MIR126
